Reaction: Galactomannan(n=4 repeat units mannose, alpha-1,4 man) (MNXM146567) [side 1] = Galactomannan(n=4 repeat units mannose, alpha-1,4 man) (MNXM146567) [side 2]
Mass and charge balanced. Transport between compartments.
Compounds:
- Galactomannan(n=4 repeat units mannose, alpha-1,4 man) (MNXM146567; biggM:galman4)

The same reaction in each source database:
- BiGG: Galactomannan(n=4 repeat units mannose, alpha-1,4 man) [model boundary] = Galactomannan(n=4 repeat units mannose, alpha-1,4 man) [extracellular]

Names: Galactomannan(n=4 repeat units mannose, beta-1,4 man) exchange

Source identifiers: BiGG EX_galman4_e
MetaNetX MNXR142972
